Curated chemical-gene interactions, Comparative Toxicogenomics Database
Organism: Rattus norvegicus

The compound results in increased activity of protein:
- Nfe2l2 (PMID 27166148)

Interactions in context:
- the compound inhibits the reaction [bisphenol A results in increased expression of ACACA mRNA] (PMID 36597173)
- the compound inhibits the reaction [bisphenol A results in decreased expression of ACOX1 protein] (PMID 36597173)
- the compound inhibits the reaction [bisphenol A results in decreased expression of ASS1 mRNA] (PMID 37105472)
- the compound inhibits the reaction [bisphenol A results in decreased expression of CPT1A mRNA] (PMID 36597173)
- the compound inhibits the reaction [bisphenol A results in decreased expression of CYP11A1 mRNA] (PMID 37105472)
- the compound inhibits the reaction [bisphenol A results in decreased expression of CYP11A1 protein] (PMID 37105472)
- the compound inhibits the reaction [bisphenol A results in decreased expression of CYP17A1 mRNA] (PMID 37105472)
- the compound inhibits the reaction [bisphenol A results in decreased expression of CYP19A1 mRNA] (PMID 37105472)
- the compound inhibits the reaction [bisphenol A results in increased expression of CYP2E1 mRNA] (PMID 37105472)
- the compound inhibits the reaction [bisphenol A results in decreased expression of CYP7B1 mRNA] (PMID 37105472)
- the compound inhibits the reaction [bisphenol A results in increased expression of DKK2 mRNA] (PMID 37105472)
- the compound inhibits the reaction [bisphenol A results in increased expression of EFNA2 mRNA] (PMID 37105472)
- the compound inhibits the reaction [bisphenol A binds to ESR1 protein] (PMID 37105472)
- the compound inhibits the reaction [bisphenol A binds to ESR2 protein] (PMID 37105472)
- the compound inhibits the reaction [bisphenol A results in increased expression of FASN mRNA] (PMID 36597173)
- the compound inhibits the reaction [bisphenol A results in increased expression of FASN protein] (PMID 36597173)
- the compound inhibits the reaction [bisphenol A results in increased activity of GPT protein] (PMID 36597173)
- the compound inhibits the reaction [bisphenol A results in increased expression of HMGCR mRNA] (PMID 36597173)
- the compound inhibits the reaction [bisphenol A results in decreased expression of HSD17B11 mRNA] (PMID 37105472)
- the compound inhibits the reaction [bisphenol A results in decreased expression of HSD17B3 mRNA] (PMID 37105472)
- the compound inhibits the reaction [bisphenol A results in decreased expression of HSD3B1 mRNA] (PMID 37105472)
- the compound inhibits the reaction [bisphenol A results in decreased expression of HSD3B2 mRNA] (PMID 37105472)
- the compound inhibits the reaction [bisphenol A results in increased expression of OXTR mRNA] (PMID 37105472)
- the compound inhibits the reaction [bisphenol A results in increased expression of PITX1 mRNA] (PMID 37105472)
- the compound inhibits the reaction [bisphenol A results in increased expression of PPARA protein] (PMID 36597173)
- the compound inhibits the reaction [bisphenol A results in increased expression of PPARG mRNA] (PMID 36597173)
- the compound inhibits the reaction [bisphenol A results in decreased expression of SCARB1 mRNA] (PMID 37105472)
- the compound inhibits the reaction [bisphenol A results in increased expression of SLC27A1 mRNA] (PMID 36597173)
- the compound inhibits the reaction [bisphenol A results in increased expression of SREBF1 mRNA] (PMID 36597173)
- the compound inhibits the reaction [bisphenol A results in decreased expression of STAR mRNA] (PMID 37105472)
- the compound inhibits the reaction [bisphenol A results in decreased expression of STAR protein] (PMID 37105472)
- the compound inhibits the reaction [bisphenol A results in increased expression of STMN2 mRNA] (PMID 37105472)
- the compound inhibits the reaction [bisphenol A results in increased expression of UGT2A3 mRNA] (PMID 37105472)
- the compound inhibits the reaction [bisphenol A results in increased expression of ULBP1 mRNA] (PMID 37105472)

Effects on cell and tissue processes:
- the compound inhibits the reaction [[bisphenol A affects cholesterol metabolic process] which results in decreased abundance of Cholesterol, HDL], in Liver (PMID 36597173)
- the compound inhibits the reaction [[bisphenol A affects cholesterol metabolic process] which results in increased abundance of Cholesterol], in Liver (PMID 36597173)
- the compound inhibits the reaction [[bisphenol A affects cholesterol metabolic process] which results in increased abundance of Cholesterol, LDL], in Liver (PMID 36597173)
- the compound inhibits the reaction [bisphenol A results in increased L-aspartate:2-oxoglutarate aminotransferase activity], in Serum (PMID 36597173)
- the compound inhibits the reaction [bisphenol A results in increased lipid droplet formation], in Liver (PMID 36597173)
- the compound inhibits the reaction [[bisphenol A affects lipid metabolic process] which results in decreased abundance of Cholesterol Esters], in Liver (PMID 36597173)
- the compound inhibits the reaction [[bisphenol A affects lipid metabolic process] which results in increased abundance of bis(monoacylglyceryl)phosphate], in Liver (PMID 36597173)
- the compound inhibits the reaction [[bisphenol A affects lipid metabolic process] which results in increased abundance of Diglycerides], in Liver (PMID 36597173)
- the compound inhibits the reaction [[bisphenol A affects lipid metabolic process] which results in increased abundance of Lysophosphatidylcholines], in Liver (PMID 36597173)
- the compound inhibits the reaction [[bisphenol A affects lipid metabolic process] which results in increased abundance of lysophosphatidylinositol], in Liver (PMID 36597173)
- the compound inhibits the reaction [[bisphenol A affects lipid metabolic process] which results in increased abundance of lysophosphatidylserine], in Liver (PMID 36597173)
- the compound inhibits the reaction [[bisphenol A affects lipid metabolic process] which results in increased abundance of Phosphatidylcholines], in Liver (PMID 36597173)
- the compound inhibits the reaction [[bisphenol A affects lipid metabolic process] which results in increased abundance of phosphatidylethanolamine], in Liver (PMID 36597173)
- the compound inhibits the reaction [[bisphenol A affects lipid metabolic process] which results in increased abundance of Phosphatidylinositols], in Liver (PMID 36597173)
- the compound inhibits the reaction [[bisphenol A affects lipid metabolic process] which results in increased abundance of Phosphatidylserines], in Liver (PMID 36597173)
- the compound inhibits the reaction [[bisphenol A affects lipid metabolic process] which results in increased abundance of Triglycerides], in Liver (PMID 36597173)
- the compound inhibits the reaction [[bisphenol A results in increased lipid oxidation] which results in increased abundance of 8-epi-prostaglandin F2alpha], in Liver (PMID 36597173)
- the compound inhibits the reaction [bisphenol A results in decreased mitotic S phase], in Testis, Leydig Cells, Cell Line, Tumor (PMID 37105472)
- the compound inhibits the reaction [bisphenol A results in increased negative regulation of cell cycle G1/S phase transition], in Testis, Leydig Cells, Cell Line, Tumor (PMID 37105472)
- the compound inhibits the reaction [bisphenol A results in increased positive regulation of apoptotic process], in Testis, Leydig Cells, Cell Line, Tumor (PMID 37105472)
- the compound inhibits the reaction [Lipopolysaccharides results in increased positive regulation of NF-kappaB transcription factor activity], in Astrocytes, Cell Line (PMID 27166148)
- the compound inhibits the reaction [bisphenol A results in increased positive regulation of reactive oxygen species biosynthetic process], in Testis, Leydig Cells, Cell Line, Tumor (PMID 37105472)
- the compound inhibits the reaction [bisphenol A results in decreased sperm motility], in Testis, Spermatozoa (PMID 37105472)
- the compound inhibits the reaction [bisphenol A results in decreased superoxide dismutase activity], in Liver (PMID 36597173)
- the compound inhibits the reaction [[bisphenol A affects triglyceride metabolic process] which results in increased abundance of Triglycerides], in Liver (PMID 36597173)

Compound: cyanidin-3-O-beta-glucopyranoside (MeSH C462279)
